2-(4-morpholinyl)-8-phenyl-4H-1-benzopyran-4-one (part 2 of 4)
Mus musculus, Comparative Toxicogenomics Database, MeSH C085911

- 2-(4-morpholinyl)-8-phenyl-4H-1-benzopyran-4-one inhibits the reaction [cobaltiprotoporphyrin inhibits the reaction [Lipopolysaccharides results in increased expression of CXCL10 mRNA]] (PMID 25171655)
- [2-(4-morpholinyl)-8-phenyl-4H-1-benzopyran-4-one co-treated with U 0126] inhibits the reaction [lead acetate results in increased secretion of CXCL15 protein] (PMID 24530660)
- 2-(4-morpholinyl)-8-phenyl-4H-1-benzopyran-4-one inhibits the reaction [Cadmium Chloride results in increased expression of CXCL2 mRNA] (PMID 24449419)
- 2-(4-morpholinyl)-8-phenyl-4H-1-benzopyran-4-one inhibits the reaction [Cadmium results in increased expression of CXCL2 mRNA] (PMID 24449419)
- 2-(4-morpholinyl)-8-phenyl-4H-1-benzopyran-4-one inhibits the reaction [Drugs, Chinese Herbal results in decreased expression of DCT protein] (PMID 21816215)
- 2-(4-morpholinyl)-8-phenyl-4H-1-benzopyran-4-one inhibits the reaction [Hydrogen Peroxide results in increased expression of DDIT3 protein] (PMID 11145585)
- 2-(4-morpholinyl)-8-phenyl-4H-1-benzopyran-4-one inhibits the reaction [cyhalothrin results in increased expression of DLG4] (PMID 26969072)
- 2-(4-morpholinyl)-8-phenyl-4H-1-benzopyran-4-one inhibits the reaction [Vanadates results in increased expression of E2F1 protein] (PMID 14971663)
- 2-(4-morpholinyl)-8-phenyl-4H-1-benzopyran-4-one inhibits the reaction [sodium arsenite results in increased phosphorylation of EIF4B protein] (PMID 21268130)
- 2-(4-morpholinyl)-8-phenyl-4H-1-benzopyran-4-one inhibits the reaction [EPO protein results in increased phosphorylation of and results in increased activity of GSK3B protein] (PMID 17928571)
- 2-(4-morpholinyl)-8-phenyl-4H-1-benzopyran-4-one inhibits the reaction [EPO protein results in increased susceptibility to Doxorubicin] (PMID 17928571)
- 2-(4-morpholinyl)-8-phenyl-4H-1-benzopyran-4-one inhibits the reaction [cyhalothrin results in increased expression of ESR1] (PMID 26969072)
- 2-(4-morpholinyl)-8-phenyl-4H-1-benzopyran-4-one inhibits the reaction [bisphenol A results in increased expression of FABP4 mRNA] (PMID 15659569)
- 2-(4-morpholinyl)-8-phenyl-4H-1-benzopyran-4-one inhibits the reaction [imeglimin results in increased secretion of FGF21 protein] (PMID 38768776)
- 2-(4-morpholinyl)-8-phenyl-4H-1-benzopyran-4-one inhibits the reaction [Particulate Matter results in decreased expression of FLG protein] (PMID 31884678)
- 2-(4-morpholinyl)-8-phenyl-4H-1-benzopyran-4-one inhibits the reaction [[Silicon Dioxide results in increased abundance of Silicon] which results in increased expression of FN1 protein] (PMID 39353502)
- 2-(4-morpholinyl)-8-phenyl-4H-1-benzopyran-4-one inhibits the reaction [SMARCA4A protein inhibits the reaction [Glucose results in increased expression of FN1 mRNA]] (PMID 33270355)
- 2-(4-morpholinyl)-8-phenyl-4H-1-benzopyran-4-one inhibits the reaction [SMARCA4A protein inhibits the reaction [Glucose results in increased expression of FN1 protein]] (PMID 33270355)
- 2-(4-morpholinyl)-8-phenyl-4H-1-benzopyran-4-one inhibits the reaction [Calcitriol inhibits the reaction [Glucose results in decreased phosphorylation of and affects the localization of FOXO1 protein]] (PMID 33450223)
- 2-(4-morpholinyl)-8-phenyl-4H-1-benzopyran-4-one inhibits the reaction [cobaltiprotoporphyrin inhibits the reaction [Lipopolysaccharides results in increased expression of FOXO1 protein]] (PMID 25171655)
- 2-(4-morpholinyl)-8-phenyl-4H-1-benzopyran-4-one inhibits the reaction [echinacoside inhibits the reaction [Dexamethasone results in increased expression of and results in decreased phosphorylation of FOXO1 protein]] (PMID 38336255)
- 2-(4-morpholinyl)-8-phenyl-4H-1-benzopyran-4-one inhibits the reaction [LEP protein results in increased phosphorylation of FOXO1 protein] (PMID 29248466)
- 2-(4-morpholinyl)-8-phenyl-4H-1-benzopyran-4-one inhibits the reaction [IL4 protein results in increased phosphorylation of FOXO3 protein] (PMID 16179367)
- 2-(4-morpholinyl)-8-phenyl-4H-1-benzopyran-4-one inhibits the reaction [LEPR gene mutant form results in increased phosphorylation of FOXO3 protein] (PMID 23159718)
- 2-(4-morpholinyl)-8-phenyl-4H-1-benzopyran-4-one inhibits the reaction [Lipopolysaccharides results in increased phosphorylation of FOXO3 protein] (PMID 19293636)
- 2-(4-morpholinyl)-8-phenyl-4H-1-benzopyran-4-one inhibits the reaction [cobaltous chloride results in increased phosphorylation of FYN protein] (PMID 20850416)
- 2-(4-morpholinyl)-8-phenyl-4H-1-benzopyran-4-one inhibits the reaction [rottlerin promotes the reaction [trimethyltin results in increased expression of GCLC mRNA]] (PMID 25895139)
- 2-(4-morpholinyl)-8-phenyl-4H-1-benzopyran-4-one inhibits the reaction [rottlerin promotes the reaction [trimethyltin results in increased expression of GCLM mRNA]] (PMID 25895139)
- 2-(4-morpholinyl)-8-phenyl-4H-1-benzopyran-4-one affects the reaction [GDF11 protein affects the reaction [[lipopolysaccharide, E coli O55-B5 co-treated with Galactosamine] results in increased expression of GPT protein]] (PMID 37934488)
- 2-(4-morpholinyl)-8-phenyl-4H-1-benzopyran-4-one affects the reaction [GDF11 protein affects the reaction [[lipopolysaccharide, E coli O55-B5 co-treated with Galactosamine] results in increased phosphorylation of MTOR protein]] (PMID 37934488)
- 2-(4-morpholinyl)-8-phenyl-4H-1-benzopyran-4-one affects the reaction [GDF11 protein affects the reaction [[lipopolysaccharide, E coli O55-B5 co-treated with Galactosamine] results in increased phosphorylation of PIK3R1 protein]] (PMID 37934488)
- 2-(4-morpholinyl)-8-phenyl-4H-1-benzopyran-4-one inhibits the reaction [imeglimin results in increased secretion of GDF15 protein] (PMID 38768776)
- 2-(4-morpholinyl)-8-phenyl-4H-1-benzopyran-4-one promotes the reaction [Palmitic Acid results in decreased expression of and results in decreased activity of GPX4 protein] (PMID 38174997)
- 2-(4-morpholinyl)-8-phenyl-4H-1-benzopyran-4-one inhibits the reaction [Drugs, Chinese Herbal inhibits the reaction [Lipopolysaccharides results in decreased phosphorylation of GSK3B protein]] (PMID 34874107)
- 2-(4-morpholinyl)-8-phenyl-4H-1-benzopyran-4-one inhibits the reaction [Estradiol results in increased phosphorylation of GSK3B protein] (PMID 15845746)
- 2-(4-morpholinyl)-8-phenyl-4H-1-benzopyran-4-one inhibits the reaction [Quercetin inhibits the reaction [Okadaic Acid affects the phosphorylation of GSK3B protein]] (PMID 27050422)
- 2-(4-morpholinyl)-8-phenyl-4H-1-benzopyran-4-one inhibits the reaction [Resveratrol results in increased phosphorylation of and results in decreased activity of GSK3B protein] (PMID 20542495)
- 2-(4-morpholinyl)-8-phenyl-4H-1-benzopyran-4-one inhibits the reaction [sulforaphane results in increased phosphorylation of and results in decreased activity of GSK3B protein] (PMID 29353218)
- 2-(4-morpholinyl)-8-phenyl-4H-1-benzopyran-4-one inhibits the reaction [Temozolomide results in increased phosphorylation of GSK3B protein] (PMID 31758290)
- 2-(4-morpholinyl)-8-phenyl-4H-1-benzopyran-4-one inhibits the reaction [Toluene 2,4-Diisocyanate results in increased phosphorylation of GSK3B protein] (PMID 26089345)
- 2-(4-morpholinyl)-8-phenyl-4H-1-benzopyran-4-one results in decreased phosphorylation of and results in increased activity of GSK3B protein (PMID 29353218)
- GSK3B mRNA affects the susceptibility to 2-(4-morpholinyl)-8-phenyl-4H-1-benzopyran-4-one (PMID 21832246)
- [Butyrates co-treated with 2-(4-morpholinyl)-8-phenyl-4H-1-benzopyran-4-one] results in increased acetylation of H3F4 protein (PMID 16256798)
- 2-(4-morpholinyl)-8-phenyl-4H-1-benzopyran-4-one inhibits the reaction [bisphenol F results in increased expression of HIF1A mRNA] (PMID 34147605)
- 2-(4-morpholinyl)-8-phenyl-4H-1-benzopyran-4-one inhibits the reaction [bisphenol F results in increased expression of HIF1A protein] (PMID 34147605)
- 2-(4-morpholinyl)-8-phenyl-4H-1-benzopyran-4-one inhibits the reaction [Lipopolysaccharides results in increased expression of HIF1A mRNA] (PMID 34978009)
- 2-(4-morpholinyl)-8-phenyl-4H-1-benzopyran-4-one inhibits the reaction [Lipopolysaccharides results in increased expression of HIF1A protein] (PMID 34978009)
- 2-(4-morpholinyl)-8-phenyl-4H-1-benzopyran-4-one inhibits the reaction [bisphenol F results in increased expression of HK2 mRNA] (PMID 34147605)
- 2-(4-morpholinyl)-8-phenyl-4H-1-benzopyran-4-one inhibits the reaction [bisphenol F results in increased expression of HK2 protein] (PMID 34147605)
- 2-(4-morpholinyl)-8-phenyl-4H-1-benzopyran-4-one inhibits the reaction [Silicon Dioxide results in increased expression of HMGB1 protein] (PMID 27616297)
- 2-(4-morpholinyl)-8-phenyl-4H-1-benzopyran-4-one inhibits the reaction [Toluene 2,4-Diisocyanate results in increased expression of HMGB1 protein] (PMID 25929181)
- 2-(4-morpholinyl)-8-phenyl-4H-1-benzopyran-4-one inhibits the reaction [cadmium sulfate results in increased expression of HMOX1 protein] (PMID 14687664)
- 2-(4-morpholinyl)-8-phenyl-4H-1-benzopyran-4-one inhibits the reaction [caffeoylquinic acid analog results in increased expression of HMOX1 protein] (PMID 19647727)
- 2-(4-morpholinyl)-8-phenyl-4H-1-benzopyran-4-one inhibits the reaction [Drugs, Chinese Herbal results in increased expression of HMOX1 protein] (PMID 19647727)
- 2-(4-morpholinyl)-8-phenyl-4H-1-benzopyran-4-one inhibits the reaction [farrerol results in increased expression of HMOX1 protein] (PMID 26111761)
- 2-(4-morpholinyl)-8-phenyl-4H-1-benzopyran-4-one inhibits the reaction [Hemin results in increased expression of HMOX1 mRNA] (PMID 16109301)
- 2-(4-morpholinyl)-8-phenyl-4H-1-benzopyran-4-one inhibits the reaction [hydroquinone results in increased expression of HMOX1 mRNA] (PMID 23290930)
- 2-(4-morpholinyl)-8-phenyl-4H-1-benzopyran-4-one inhibits the reaction [hydroquinone results in increased expression of HMOX1 protein] (PMID 23290930)
- 2-(4-morpholinyl)-8-phenyl-4H-1-benzopyran-4-one inhibits the reaction [Lansoprazole results in increased activity of HMOX1 promoter] (PMID 19764090)
- 2-(4-morpholinyl)-8-phenyl-4H-1-benzopyran-4-one inhibits the reaction [lipoteichoic acid results in increased expression of HMOX1 protein] (PMID 23500011)
- 2-(4-morpholinyl)-8-phenyl-4H-1-benzopyran-4-one inhibits the reaction [quinone results in increased expression of HMOX1 protein] (PMID 23290930)
- 2-(4-morpholinyl)-8-phenyl-4H-1-benzopyran-4-one inhibits the reaction [SMARCA4A protein promotes the reaction [Glucose results in increased expression of HMOX1 protein]] (PMID 33270355)
- 2-(4-morpholinyl)-8-phenyl-4H-1-benzopyran-4-one inhibits the reaction [sulforaphane results in increased expression of HMOX1 protein] (PMID 29353218)
- 2-(4-morpholinyl)-8-phenyl-4H-1-benzopyran-4-one inhibits the reaction [Triclosan results in increased expression of HMOX1 protein] (PMID 34160118)
- 2-(4-morpholinyl)-8-phenyl-4H-1-benzopyran-4-one inhibits the reaction [Triterpenes analog results in increased expression of HMOX1 mRNA] (PMID 25239868)
- 2-(4-morpholinyl)-8-phenyl-4H-1-benzopyran-4-one inhibits the reaction [Triterpenes analog results in increased expression of HMOX1 protein] (PMID 25239868)
- 2-(4-morpholinyl)-8-phenyl-4H-1-benzopyran-4-one inhibits the reaction [Vitamin A results in increased expression of HOXA1] (PMID 26820057)
- [2-(4-morpholinyl)-8-phenyl-4H-1-benzopyran-4-one co-treated with HRAS protein] results in decreased expression of HSPA5 protein (PMID 24898257)
- [2-(4-morpholinyl)-8-phenyl-4H-1-benzopyran-4-one co-treated with HRAS protein] results in decreased phosphorylation of RPS6KB1 protein (PMID 24898257)
- [2-(4-morpholinyl)-8-phenyl-4H-1-benzopyran-4-one co-treated with HRAS protein] results in decreased phosphorylation of RPS6 protein (PMID 24898257)
- 2-(4-morpholinyl)-8-phenyl-4H-1-benzopyran-4-one inhibits the reaction [[Tunicamycin co-treated with HRAS protein] results in increased expression of PCNA protein] (PMID 24898257)
- 2-(4-morpholinyl)-8-phenyl-4H-1-benzopyran-4-one inhibits the reaction [CPG-oligonucleotide results in increased expression of HSPA1B protein] (PMID 17046822)
- 2-(4-morpholinyl)-8-phenyl-4H-1-benzopyran-4-one inhibits the reaction [IGF1 protein results in increased expression of MYH4 mRNA] (PMID 19657059)
- 2-(4-morpholinyl)-8-phenyl-4H-1-benzopyran-4-one inhibits the reaction [TGFB1 protein inhibits the reaction [1-Methyl-4-phenylpyridinium results in decreased expression of and results in decreased secretion of IGF1 protein]] (PMID 26254549)
- 2-(4-morpholinyl)-8-phenyl-4H-1-benzopyran-4-one inhibits the reaction [Lipopolysaccharides results in increased phosphorylation of IKBKB protein] (PMID 18789402)
- 2-(4-morpholinyl)-8-phenyl-4H-1-benzopyran-4-one inhibits the reaction [Toluene 2,4-Diisocyanate results in increased expression of IL17A mRNA] (PMID 17982072)
- 2-(4-morpholinyl)-8-phenyl-4H-1-benzopyran-4-one inhibits the reaction [bisphenol F results in increased secretion of IL1B protein] (PMID 34147605)
- 2-(4-morpholinyl)-8-phenyl-4H-1-benzopyran-4-one inhibits the reaction [cobaltiprotoporphyrin inhibits the reaction [Lipopolysaccharides results in increased expression of IL1B mRNA]] (PMID 25171655)
- 2-(4-morpholinyl)-8-phenyl-4H-1-benzopyran-4-one inhibits the reaction [lipopolysaccharide, Escherichia coli O111 B4 results in increased expression of IL1B protein] (PMID 38729284)
- 2-(4-morpholinyl)-8-phenyl-4H-1-benzopyran-4-one inhibits the reaction [T-2 Toxin results in increased expression of IL1B mRNA] (PMID 39147216)
- 2-(4-morpholinyl)-8-phenyl-4H-1-benzopyran-4-one inhibits the reaction [TGFB1 protein inhibits the reaction [1-Methyl-4-phenylpyridinium results in increased expression of and results in increased secretion of IL1B protein]] (PMID 26254549)
- 2-(4-morpholinyl)-8-phenyl-4H-1-benzopyran-4-one inhibits the reaction [Toluene 2,4-Diisocyanate results in increased expression of IL1B protein] (PMID 25929181)
- [forsythiaside co-treated with 2-(4-morpholinyl)-8-phenyl-4H-1-benzopyran-4-one] inhibits the reaction [lipopolysaccharide, Escherichia coli O111 B4 results in increased expression of IL1B protein] (PMID 38729284)
- 2-(4-morpholinyl)-8-phenyl-4H-1-benzopyran-4-one inhibits the reaction [IL4 protein results in increased phosphorylation of MAPK1 protein] (PMID 16179367)
- 2-(4-morpholinyl)-8-phenyl-4H-1-benzopyran-4-one inhibits the reaction [IL4 protein results in increased phosphorylation of MAPK3 protein] (PMID 16179367)
- 2-(4-morpholinyl)-8-phenyl-4H-1-benzopyran-4-one inhibits the reaction [Toluene 2,4-Diisocyanate results in increased secretion of IL4 protein] (PMID 25929181)
- 2-(4-morpholinyl)-8-phenyl-4H-1-benzopyran-4-one inhibits the reaction [bisphenol F results in increased secretion of IL6 protein] (PMID 34147605)
- 2-(4-morpholinyl)-8-phenyl-4H-1-benzopyran-4-one inhibits the reaction [di-n-butyltin results in increased expression of IL6 mRNA] (PMID 24631921)
- 2-(4-morpholinyl)-8-phenyl-4H-1-benzopyran-4-one inhibits the reaction [di-n-butyltin results in increased expression of IL6 protein] (PMID 24631921)
- 2-(4-morpholinyl)-8-phenyl-4H-1-benzopyran-4-one inhibits the reaction [lead acetate results in increased secretion of IL6 protein] (PMID 24530660)
- 2-(4-morpholinyl)-8-phenyl-4H-1-benzopyran-4-one inhibits the reaction [lipopolysaccharide, Escherichia coli O111 B4 results in increased expression of IL6 protein] (PMID 38729284)
- 2-(4-morpholinyl)-8-phenyl-4H-1-benzopyran-4-one inhibits the reaction [T-2 Toxin results in increased expression of IL6 mRNA] (PMID 39147216)
- [forsythiaside co-treated with 2-(4-morpholinyl)-8-phenyl-4H-1-benzopyran-4-one] inhibits the reaction [lipopolysaccharide, Escherichia coli O111 B4 results in increased expression of IL6 protein] (PMID 38729284)
- 2-(4-morpholinyl)-8-phenyl-4H-1-benzopyran-4-one inhibits the reaction [triphenyl phosphate promotes the reaction [INS protein results in increased import of Glucose]] (PMID 28163246)
- 2-(4-morpholinyl)-8-phenyl-4H-1-benzopyran-4-one inhibits the reaction [[Anthraquinones co-treated with INS1 protein] affects the localization of SLC2A4 protein] (PMID 31071387)
- 2-(4-morpholinyl)-8-phenyl-4H-1-benzopyran-4-one inhibits the reaction [BLX 1002 promotes the reaction [Glucose results in increased secretion of INS1 protein]] (PMID 19052259)
- 2-(4-morpholinyl)-8-phenyl-4H-1-benzopyran-4-one inhibits the reaction [INS1 protein results in increased uptake of Glucose] (PMID 25543134)
- 2-(4-morpholinyl)-8-phenyl-4H-1-benzopyran-4-one inhibits the reaction [mono-(2-ethylhexyl)phthalate promotes the reaction [INS1 protein results in increased uptake of Glucose]] (PMID 25543134)
- 2-(4-morpholinyl)-8-phenyl-4H-1-benzopyran-4-one inhibits the reaction [TGFB1 protein inhibits the reaction [1-Methyl-4-phenylpyridinium results in increased expression of ITGAM protein]] (PMID 26254549)
- 2-(4-morpholinyl)-8-phenyl-4H-1-benzopyran-4-one inhibits the reaction [cadmium sulfate results in increased phosphorylation of JUN protein] (PMID 14687664)
- 2-(4-morpholinyl)-8-phenyl-4H-1-benzopyran-4-one inhibits the reaction [3-(4-(4-(3-methyl-1-phenyl-1H-pyrazol-5-yl)piperazin-1-yl)pyrrolidin-2-ylcarbonyl)thiazolidine results in increased expression of KLF15 mRNA] (PMID 32639145)
- 2-(4-morpholinyl)-8-phenyl-4H-1-benzopyran-4-one inhibits the reaction [3-(4-(4-(3-methyl-1-phenyl-1H-pyrazol-5-yl)piperazin-1-yl)pyrrolidin-2-ylcarbonyl)thiazolidine results in increased expression of KLF15 protein] (PMID 32639145)
- 2-(4-morpholinyl)-8-phenyl-4H-1-benzopyran-4-one inhibits the reaction [Gemfibrozil affects the localization of KLF4 protein] (PMID 22685291)
- 2-(4-morpholinyl)-8-phenyl-4H-1-benzopyran-4-one inhibits the reaction [LEP protein results in decreased expression of MIR122 mRNA] (PMID 29248466)
- 2-(4-morpholinyl)-8-phenyl-4H-1-benzopyran-4-one inhibits the reaction [LEPR gene mutant form results in decreased expression of SOD2 protein] (PMID 23159718)
- 2-(4-morpholinyl)-8-phenyl-4H-1-benzopyran-4-one inhibits the reaction [bisphenol A results in increased expression of LPL mRNA] (PMID 15659569)
- 2-(4-morpholinyl)-8-phenyl-4H-1-benzopyran-4-one inhibits the reaction [Melatonin inhibits the reaction [[nickel chloride results in increased abundance of Nickel] which results in increased expression of MAP1LC3A mRNA]] (PMID 35568058)
- 2-(4-morpholinyl)-8-phenyl-4H-1-benzopyran-4-one promotes the reaction [[nickel chloride results in increased abundance of Nickel] which results in increased expression of MAP1LC3A mRNA] (PMID 35568058)
- [2-(4-morpholinyl)-8-phenyl-4H-1-benzopyran-4-one co-treated with forsythiaside] inhibits the reaction [lipopolysaccharide, Escherichia coli O111 B4 results in decreased expression of MAP1LC3B protein] (PMID 38729284)
- 2-(4-morpholinyl)-8-phenyl-4H-1-benzopyran-4-one inhibits the reaction [lipopolysaccharide, Escherichia coli O111 B4 results in decreased expression of MAP1LC3B protein] (PMID 38729284)
- 2-(4-morpholinyl)-8-phenyl-4H-1-benzopyran-4-one inhibits the reaction [zinc chloride results in increased activity of MAP3K1 protein] (PMID 11306679)
- 2-(4-morpholinyl)-8-phenyl-4H-1-benzopyran-4-one inhibits the reaction [etoxazole results in increased phosphorylation of MAPK1 protein] (PMID 33618463)
- 2-(4-morpholinyl)-8-phenyl-4H-1-benzopyran-4-one inhibits the reaction [flufenoxuron results in increased phosphorylation of MAPK1 protein] (PMID 33771252)
- 2-(4-morpholinyl)-8-phenyl-4H-1-benzopyran-4-one inhibits the reaction [Toluene 2,4-Diisocyanate results in increased phosphorylation of MAPK1 protein] (PMID 26089345)
- 2-(4-morpholinyl)-8-phenyl-4H-1-benzopyran-4-one inhibits the reaction [etoxazole results in increased phosphorylation of MAPK3 protein] (PMID 33618463)
- 2-(4-morpholinyl)-8-phenyl-4H-1-benzopyran-4-one inhibits the reaction [flufenoxuron results in increased phosphorylation of MAPK3 protein] (PMID 33771252)
- 2-(4-morpholinyl)-8-phenyl-4H-1-benzopyran-4-one inhibits the reaction [Toluene 2,4-Diisocyanate results in increased phosphorylation of MAPK3 protein] (PMID 26089345)
- 2-(4-morpholinyl)-8-phenyl-4H-1-benzopyran-4-one inhibits the reaction [flufenoxuron results in increased phosphorylation of MAPK8 protein] (PMID 33771252)
- 2-(4-morpholinyl)-8-phenyl-4H-1-benzopyran-4-one inhibits the reaction [Triclosan results in increased phosphorylation of MAPK8 protein] (PMID 34160118)
- 2-(4-morpholinyl)-8-phenyl-4H-1-benzopyran-4-one inhibits the reaction [zinc chloride results in increased activity of MAPK8 protein] (PMID 11306679)
- 2-(4-morpholinyl)-8-phenyl-4H-1-benzopyran-4-one inhibits the reaction [Triclosan results in increased phosphorylation of MAPK9 protein] (PMID 34160118)
- 2-(4-morpholinyl)-8-phenyl-4H-1-benzopyran-4-one inhibits the reaction [Lithium Chloride inhibits the reaction [Okadaic Acid affects the phosphorylation of MAPT protein]] (PMID 27050422)
- 2-(4-morpholinyl)-8-phenyl-4H-1-benzopyran-4-one inhibits the reaction [Drugs, Chinese Herbal results in decreased expression of MITF protein] (PMID 21816215)
- 2-(4-morpholinyl)-8-phenyl-4H-1-benzopyran-4-one inhibits the reaction [sweroside results in increased expression of MITF protein] (PMID 26051519)
- 2-(4-morpholinyl)-8-phenyl-4H-1-benzopyran-4-one inhibits the reaction [Asbestos, Serpentine results in increased expression of MMP12 mRNA] (PMID 16571779)
- 2-(4-morpholinyl)-8-phenyl-4H-1-benzopyran-4-one inhibits the reaction [Asbestos, Serpentine results in increased expression of MMP13 mRNA] (PMID 16571779)
- 2-(4-morpholinyl)-8-phenyl-4H-1-benzopyran-4-one affects the reaction [Lipopolysaccharides results in increased expression of MMP9 mRNA] (PMID 34978009)
- 2-(4-morpholinyl)-8-phenyl-4H-1-benzopyran-4-one inhibits the reaction [1-Methyl-4-phenylpyridinium results in increased expression of MMP9 mRNA] (PMID 19962414)
- 2-(4-morpholinyl)-8-phenyl-4H-1-benzopyran-4-one inhibits the reaction [TNF protein results in increased expression of MMP9 mRNA] (PMID 19401153)
- 2-(4-morpholinyl)-8-phenyl-4H-1-benzopyran-4-one inhibits the reaction [Cadmium Chloride results in increased expression of MT1 mRNA] (PMID 11551972)
- 2-(4-morpholinyl)-8-phenyl-4H-1-benzopyran-4-one inhibits the reaction [zinc chloride results in increased expression of MT1 mRNA] (PMID 11551972)
- 2-(4-morpholinyl)-8-phenyl-4H-1-benzopyran-4-one affects the reaction [Lipopolysaccharides results in increased expression of MTOR mRNA] (PMID 34978009)
- [2-(4-morpholinyl)-8-phenyl-4H-1-benzopyran-4-one co-treated with forsythiaside] inhibits the reaction [lipopolysaccharide, Escherichia coli O111 B4 results in increased phosphorylation of MTOR protein] (PMID 38729284)
- 2-(4-morpholinyl)-8-phenyl-4H-1-benzopyran-4-one inhibits the reaction [lipopolysaccharide, Escherichia coli O111 B4 results in increased phosphorylation of MTOR protein] (PMID 38729284)
- 2-(4-morpholinyl)-8-phenyl-4H-1-benzopyran-4-one inhibits the reaction [Lipopolysaccharides results in increased phosphorylation of MTOR protein] (PMID 34978009)
- 2-(4-morpholinyl)-8-phenyl-4H-1-benzopyran-4-one inhibits the reaction [lupeol inhibits the reaction [[Vehicle Emissions results in increased abundance of Particulate Matter] which results in decreased phosphorylation of MTOR protein]] (PMID 39067743)
- 2-(4-morpholinyl)-8-phenyl-4H-1-benzopyran-4-one inhibits the reaction [Melatonin inhibits the reaction [[nickel chloride results in increased abundance of Nickel] which results in decreased expression of MTOR mRNA]] (PMID 35568058)
- 2-(4-morpholinyl)-8-phenyl-4H-1-benzopyran-4-one inhibits the reaction [Melatonin inhibits the reaction [[nickel chloride results in increased abundance of Nickel] which results in decreased phosphorylation of MTOR protein]] (PMID 35568058)
- 2-(4-morpholinyl)-8-phenyl-4H-1-benzopyran-4-one promotes the reaction [[nickel chloride results in increased abundance of Nickel] which results in decreased expression of MTOR mRNA] (PMID 35568058)
- 2-(4-morpholinyl)-8-phenyl-4H-1-benzopyran-4-one promotes the reaction [[nickel chloride results in increased abundance of Nickel] which results in decreased phosphorylation of MTOR protein] (PMID 35568058)
- [2-(4-morpholinyl)-8-phenyl-4H-1-benzopyran-4-one co-treated with sodium arsenite] results in decreased expression of NANOG protein (PMID 23143138)
- 2-(4-morpholinyl)-8-phenyl-4H-1-benzopyran-4-one affects the reaction [SMARCA4A protein affects the reaction [Glucose affects the localization of NFE2L2 protein]] (PMID 33270355)
- 2-(4-morpholinyl)-8-phenyl-4H-1-benzopyran-4-one inhibits the reaction [caffeoylquinic acid analog results in increased localization of NFE2L2 protein] (PMID 19647727)
- 2-(4-morpholinyl)-8-phenyl-4H-1-benzopyran-4-one inhibits the reaction [Drugs, Chinese Herbal results in increased localization of NFE2L2 protein] (PMID 19647727)
- 2-(4-morpholinyl)-8-phenyl-4H-1-benzopyran-4-one inhibits the reaction [farrerol affects the localization of NFE2L2 protein] (PMID 26111761)
- 2-(4-morpholinyl)-8-phenyl-4H-1-benzopyran-4-one inhibits the reaction [notoginsenoside R1 inhibits the reaction [triethylene glycol dimethacrylate results in decreased expression of and affects the localization of NFE2L2 protein]] (PMID 33689844)
- 2-(4-morpholinyl)-8-phenyl-4H-1-benzopyran-4-one inhibits the reaction [notoginsenoside R1 results in increased expression of and affects the localization of NFE2L2 protein] (PMID 33689844)
